One subsystem of Corynebacterium tuberculostearicum strain DSM 44922 (BioModels MODEL2407310001), a genome-scale metabolic model of Corynebacterium tuberculostearicum: 5 reactions and 6 genes.
The model assigns no subsystems; reactions are grouped by the KEGG pathway of their KEGG reaction, so a group may be only a fragment of its pathway.

reaction | equation | compartment | EC | gene rule | PMID
1-deoxy-D-xylulose 5-phosphate synthase | Glyceraldehyde 3-phosphate + H+ + Pyruvate => CO2 + 1-deoxy-D-xylulose 5-phosphate | cytosol | 2.2.1.7 | WP_179386593.1 | -
Hydroxyethylthiazole kinase | 4-Methyl-5-(2-hydroxyethyl)-thiazole + ATP => 4-Methyl-5-(2-phosphoethyl)-thiazole + ADP + H+ | cytosol | 2.7.1.50 | WP_179386495.1 or WP_179386496.1 | -
Thiamine-phosphate diphosphorylase | 2-Methyl-4-amino-5-hydroxymethylpyrimidine diphosphate + 4-Methyl-5-(2-phosphoethyl)-thiazole + H+ => Diphosphate + Thiamin monophosphate | cytosol | 2.5.1.3 | WP_179386495.1 | -
Thiamine-phosphate kinase | ATP + Thiamin monophosphate => ADP + Thiamine diphosphate | cytosol | 2.7.4.16 | WP_179386434.1 | -
Thiamin pyrophosphatase | H2O + Thiamine diphosphate => H+ + Phosphate + Thiamin monophosphate | cytosol | 3.6.1.-, 3.6.1.15 | WP_005325862.1 or WP_005327300.1 | -

Genes: WP_179386593.1, WP_179386495.1, WP_179386496.1, WP_005325862.1, WP_005327300.1, WP_179386434.1

Subsystem: Thiamine metabolism